Reaction: AH2 + selenate = selenite + A + H2O
Not balanced or not checked.
Compounds:
- AH2 (MNXM1102421; seedM:cpd11610)
- selenate (MNXM2282; chebi:15075), O4Se, charge -2, SMILES O=[Se](=O)([O-])[O-]
- selenite (MNXM1157; chebi:18212), O3Se, charge -2, SMILES O=[Se]([O-])[O-]
- A (MNXM35; chebi:13193), H4*, charge 0, SMILES [H][*]([H])([H])[H]
- H2O (WATER; mnx:WATER), H2O, charge 0, SMILES [H]O[H]

The same reaction in each source database:
- ModelSEED: H2O + Selenite + A = Selenate + AH2

Names: selenite:reduced acceptor oxidoreductase; R07229; selenate reductase (cytochrome c)
EC numbers: 1.97.1.9 (selenate reductase (cytochrome c))
Source identifiers: ModelSEED rxn07210
MetaNetX MNXR189375
